# FNTB, farnesyltransferase, CAAX box, beta (Macaca mulatta)

Lipid-related gene in the LIPID MAPS Proteome Database (LMP014114). Gene ID 708129. UniProt F6XMJ2.

Alternate names: protein farnesyltransferase subunit beta;
Map Location: chromosome:7
KEGG pathways: Terpenoid backbone biosynthesis
GO function: farnesyltranstransferase activity (IEA); protein farnesyltransferase activity (IEA); zinc ion binding (IEA)
GO process: negative regulation of cell proliferation (IEA); positive regulation of fibroblast proliferation (IEA); protein farnesylation (IEA); wound healing (IEA)
GO component: microtubule associated complex (IEA); protein farnesyltransferase complex (IEA)
Domains: Prenyltransferase/squalene oxidase; Protein farnesyltransferase subunit beta; Terpenoid cyclases/protein prenyltransferase alpha-alpha toroid